Possible Homo sapiens genes, matched automatically to the figure's text: MAVS, RPPH1, TBK1, NSUN2, IRF3, IRF7, TLR2, TLR6, TLR1, TLR4, TLR5, TLR7, TLR8, TLR9, TLR3, CGAS, TREX2, MYD88, TRAF3, GPX4, NSUN5

Caption: The role of m5C modifications in immune signaling regulation. (A) In NSUN2-deficient cells, ncRNAs transcribed by host RNA polymerase (Pol) III, particularly RPPH1 and 7SL RNA, are significantly upregulated, leading to an increase in unshielded 7SL RNA in the cytoplasm. This 7SL RNA acts as a direct ligand for RIG-I-mediated interferon (IFN) responses. In NSUN2-deficient cells, inhibiting Pol III transcription or silencing RPPH1 and 7SL RNA suppresses IFN signaling, partially rescuing viral replication and gene expression. (B) RNA signals through human TLR3, TLR7, and TLR8, but the incorporation of modified nucleosides such as m5C abolishes this activity. Dendritic cells (DCs) exposed to such modified RNA express significantly fewer cytokines and activation markers compared to DCs treated with unmodified RNA. (C) NSUN2 activation maintains global m5C RNA methylation (including TREX2) and stabilizes TREX2 to limit cytoplasmic dsDNA accumulation and cGAS/STING activation, thereby reducing interferon production and promoting tumorigenesis and resistance to anti-PD-L1 immunotherapy. Meanwhile, NSUN5-mediated 5-methylcytosine (m5C) modification of GPX4 sustains redox homeostasis in colorectal cancer (COAD) by activating the cGAS-STING signaling pathway, thereby enhancing anti-tumor immunity
Paper: m5C methylation modification may be an accomplice in colorectal cancer escaping from anti-tumor effects of innate immunity-type I/III interferon. Yiqi Sun, et al. Front Immunol. 2024;15(NA). PMC11757137, F1
Pathway figure: M5C modifications in immune signaling regulation
